MNXR163374: Unk 49

Reaction: diphosphate + a 7,8-dihydroneopterin + H(+) + phosphate = 7,8-dihydroneopterin 3'-triphosphate + 2 H2O
Mass and charge balanced.
Compounds:
- diphosphate (MNXM11; chebi:33019), HO7P2, charge -3, SMILES [H]OP(=O)([O-])OP(=O)([O-])[O-]
- a 7,8-dihydroneopterin (MNXM1371238; metacycM:7-8-Dihydroneopterins), C9H13N5O4, charge 0, SMILES NC1=NC2=C(N=C(C(O)C(O)CO)CN2)C(=O)N1
- H(+) (MNXM1; mnx:PROTON), H, charge 1, SMILES [H+]
- phosphate (MNXM9; chebi:43474), HO4P, charge -2, SMILES [H]OP(=O)([O-])[O-]
- 7,8-dihydroneopterin 3'-triphosphate (MNXM1369355; chebi:58462), C9H12N5O13P3, charge -4, SMILES NC1=NC2=C(N=C([C@H](O)[C@H](O)COP(=O)([O-])OP(=O)([O-])OP(=O)([O-])[O-])CN2)C(=O)N1
- H2O (WATER; mnx:WATER), H2O, charge 0, SMILES [H]O[H]

The same reaction in each source database:
- BiGG unkFol (Unk 49): Dihydroneopterin + H+ + Phosphate + Diphosphate = 2-Amino-4-hydroxy-6-(erythro-1,2,3-trihydroxypropyl)dihydropteridine triphosphate + 2 H2O H2O
